Organism: Bacillus subtilis 168
Source: SubtiWiki

Genes in order:
1. dapF (BSU_32170): diaminopimelate epimerase
2. sufA (BSU_32160): Fe-S carrier

Operon: dapF to sufA operon
